Drug group: Viloxazine
KEGG drug group DG00956

## Class
- Neuropsychiatric agent
- DG03085  Selective norepinephrine reuptake inhibitor (NRI)
- Metabolizing enzyme substrate
- DG01644  CYP2D6 substrate
- DG02924  UGT substrate
- DG03188  UGT1A9 substrate
- DG03187  UGT2B15 substrate

## Members
- D08673  Viloxazine (INN)
- D02572  Viloxazine hydrochloride (USAN)  <US>

## Comment
- ATC code: N06AX09
